Dichlorodiphenyl Dichloroethylene
Alligator mississippiensis, Comparative Toxicogenomics Database, MeSH D003633

Interactions in context:
- Dichlorodiphenyl Dichloroethylene inhibits the reaction [Estradiol binds to ESR1 protein] (PMID 9118873)
- [o,p'-DDT co-treated with Dichlorodiphenyl Dichloroethylene] inhibits the reaction [Estradiol binds to ESR1 protein] (PMID 9118873)
